conotoxin AuIB
Mus musculus, Comparative Toxicogenomics Database, MeSH C115558

Effects on cell and tissue processes:
- conotoxin AuIB affects cellular response to nicotine, in Ileum, Myenteric Plexus, Neurons (PMID 27068812)
- conotoxin AuIB inhibits the reaction [[Rimonabant affects response to xenobiotic stimulus] which affects the susceptibility to Dronabinol] (PMID 30378732)
